AAD4 (SGD:S000002402)
GO-CAM causal activity model. Organism: Saccharomyces cerevisiae S288C.

Annotated activities:
- AAD4 has aryl-alcohol dehydrogenase (NADP+) activity [PMID 29079624]
- AAD4 acts in aldehyde metabolic process [PMID 10572264]
Other statements:
- AAD4 has no recorded location [GO_REF:0000015]
- aryl-alcohol dehydrogenase (NADP+) activity